spermine biosynthesis (MetaCyc pathway; reactions matched in BKMS-react)

- arginine decarboxylase (EC 4.1.1.19) [Escherichia coli K-12 adiA, speA; Arabidopsis thaliana ADC1, ADC2; Bacillus subtilis subsp. subtilis str. 168 speA]; adenosylmethionine decarboxylase (EC 4.1.1.50) [Homo sapiens AMD1; Mus musculus Amd1, Amd2; Saccharomyces cerevisiae S288C SPE2; Escherichia coli K-12 speD; Arabidopsis thaliana SAMDC1, SAMDC2, SAMDC3, SAMDC4; Bacillus subtilis subsp. subtilis str. 168 speH]: S-adenosyl-L-methionine = S-adenosyl 3-(methylsulfanyl)propylamine + CO2
   note: natural substrates
   ids: KEGG R00178; MetaCyc SAMDECARB-RXN; SABIO-RK 731; BRENDA BR310
- N1-aminopropylagmatine synthase (EC 2.5.1.104); spermidine synthase (EC 2.5.1.16) [Homo sapiens SRM; Mus musculus Srm; Saccharomyces cerevisiae S288C SPE3; Escherichia coli K-12 speE; Arabidopsis thaliana SPDSYN1, SPDSYN2; Bacillus subtilis subsp. subtilis str. 168 speE]; spermine synthase (EC 2.5.1.22) [Homo sapiens SMS; Mus musculus Sms; Saccharomyces cerevisiae S288C SPE4; Escherichia coli K-12 speE; Arabidopsis thaliana SPMS]; sym-norspermidine synthase (EC 2.5.1.23); thermospermine synthase (EC 2.5.1.79) [Escherichia coli K-12 speE; Arabidopsis thaliana ACL5]: S-adenosyl 3-(methylsulfanyl)propylamine + spermidine = S-methyl-5'-thioadenosine + spermine
   note: natural substrates
   ids: KEGG R02869; MetaCyc SPERMINE-SYNTHASE-RXN; SABIO-RK 2733; BRENDA BR44280
Gene names in square brackets are Swiss-Prot proteins with that EC number.